Pathway figure: Canonical GAs/cAMP/PKA pathway at the FSHR
Paper: Mapping the Follicle-Stimulating Hormone-Induced Signaling Networks. Pauline Gloaguen, et al. Front Endocrinol (Lausanne). 2011;2:45. PMC3364461, F2

Caption: Canonical Gαs/cAMP/PKA pathway at the FSHR. The Gαs/cAMP/PKA pathway has been the most studied and is associated with various intracellular events. It is now acknowledged that PKA is not the sole target of cAMP accumulation. Indeed, EPAC is also activated upon FSH stimulation. Both PKA and EPAC contribute to the activation of MAPK ERK and p38, whereas EPAC also leads to Akt activation.
